DPH3 homolog (gene DPH3, UniProt Q96FX2, HMDBP13483); also called CSL-type zinc finger-containing protein 2, DelGEF-interacting protein 1, DelGIP1

Organism: Homo sapiens
Specific function: Essential for the first step in the synthesis of diphthamide, a post-translational modification of histidine which occurs in elongation factor 2 (EEF2) and which can be ADP-ribosylated by diphtheria toxin and by Pseudomonas exotoxin A (Eta).Down-regulation increases extracellular release of proteoglycans, indicating a possible role in the secretion process. Stimulates binding of GNEFR to SEC5.
Domains: zf-CSL (PF05207)

Pathways:
peptidyl-diphthamide biosynthesis

Associated metabolites:
Exotoxin

Gene Ontology:
Biological process: negative regulation of protein secretion; positive regulation of binding; tRNA wobble uridine modification; peptidyl-diphthamide biosynthetic process from peptidyl-histidine
Cellular component: cytosol; nucleoplasm; nucleus; cytoplasm
Molecular function: metal ion binding

References:
PMID 14702039, PMID 15489334, PMID 14980502, PMID 14527407, PMID 18214955